Pathway figure: Flavin-containing monooxygenase 3 (FMO3) role in busulphan metabolic pathway
Paper: Flavin-containing monooxygenase 3 (FMO3) role in busulphan metabolic pathway. Ibrahim El-Serafi, et al. PLoS One. 2017;12(11):e0187294. PMC5679629, Fig 1
Possible Homo sapiens genes, matched automatically to the figure's text: GSTA5, NF2, GSTO2, GSTA3, GSTT2B, GSTA1, GSTA2, GSTK1, GSTT2, GSTO1, GSTM3, GSTZ1, GSTM4, GSTP1, GSTM1, GSTA4, GSTM5, GSTM2

Caption: . Metabolic pathway of busulphan.
